Automatic matches of the figure's words to Mus musculus gene names (unchecked): Arg1, hb, Vasp

Caption: Summary of findings and working hypothesis of possible role of red cell sGC. RBCs were considered for a long time to scavenge endothelial-derived NO, in a reaction where hemoglobin is oxidized to methemoglobin, while NO is converted into nitrate. RBCs were shown to carry enzymes regulating NO synthesis including eNOS and arginase 1 (Arg1). In this manuscript, we show that RBCs carry a isoform 1 of soluble guanylate cyclase (sGC or GC1), catalyzing NO-depended cGMP formation in a phopshodiesterase 5 dependent fashion, leading to activation of protein kinase G (PKG) and probably to other targets. Potential NO sources leading to activation of red cell sGC may be endothelial NO, or erythrocytic NO produced under normoxic conditions (e.g. by eNOS) or under hypoxic conditions from nitrite by deoxyhemoglobin catalyzed nitrite reduction. This reaction was shown to inhibit platelet aggregation in vivo. The functional significance of the NO – cGMP pathway in RBCs should be further investigated in vivo.
Paper: Identification of a soluble guanylate cyclase in RBCs: preserved activity in patients with coronary artery disease. Miriam M. Cortese-Krott, et al. Redox Biol. 2018 Apr;14:328-337. PMC5975213, F6
Pathway figure: Summary of findings and working hypothesis of possible role of red cell sGC
